GDP-6-deoxy-D-talose 4-dehydrogenase
Rhea reaction RHEA:10728

Enzyme classification: EC 1.1.1.135, GDP-6-deoxy-D-talose 4-dehydrogenase; EC 1.1.1.187, GDP-4-dehydro-D-rhamnose reductase
Equation: GDP-6-deoxy-alpha-D-talose + NAD(+) = GDP-4-dehydro-alpha-D-rhamnose + NADH + H(+)
Left side:
- GDP-6-deoxy-alpha-D-talose [GDP-6-deoxy-α-D-talose(2−)]: CHEBI:57638; formula C16H23N5O15P2, charge -2; SMILES C[C@H]1O[C@H](OP(=O)([O-])OP(=O)([O-])OC[C@H]2O[C@@H](n3cnc4c(=O)[nH]c(N)nc43)[C@H](O)[C@@H]2O)[C@@H](O)[C@@H](O)[C@H]1O
- NAD(+) [NAD(1−)]: CHEBI:57540; formula C21H26N7O14P2, charge -1; SMILES NC(=O)c1ccc[n+]([C@@H]2O[C@H](COP(=O)([O-])OP(=O)([O-])OC[C@H]3O[C@@H](n4cnc5c(N)ncnc54)[C@H](O)[C@@H]3O)[C@@H](O)[C@H]2O)c1
Right side:
- GDP-4-dehydro-alpha-D-rhamnose [GDP-4-dehydro-6-deoxy-α-D-mannose(2−)]: CHEBI:57964; formula C16H21N5O15P2, charge -2; SMILES C[C@H]1O[C@H](OP(=O)([O-])OP(=O)([O-])OC[C@H]2O[C@@H](n3cnc4c(=O)[nH]c(N)nc43)[C@H](O)[C@@H]2O)[C@@H](O)[C@@H](O)C1=O
- NADH [NADH(2−)]: CHEBI:57945; formula C21H27N7O14P2, charge -2; SMILES NC(=O)C1=CN([C@@H]2O[C@H](COP(=O)([O-])OP(=O)([O-])OC[C@H]3O[C@@H](n4cnc5c(N)ncnc54)[C@H](O)[C@@H]3O)[C@@H](O)[C@H]2O)C=CC1
- H(+) [hydron]: CHEBI:15378; formula H, charge 1; SMILES [H+]
Reaction SMILES (left to right): C[C@H]1O[C@H](OP(=O)([O-])OP(=O)([O-])OC[C@H]2O[C@@H](N3C=NC4=C3N=C(N)NC4=O)[C@H](O)[C@@H]2O)[C@@H](O)[C@@H](O)[C@H]1O.NC(=O)C1=CC=C[N+]([C@@H]2O[C@H](COP(=O)([O-])OP(=O)([O-])OC[C@H]3O[C@@H](N4C=NC5=C4N=CN=C5N)[C@H](O)[C@@H]3O)[C@@H](O)[C@H]2O)=C1>>C[C@H]1O[C@H](OP(=O)([O-])OP(=O)([O-])OC[C@H]2O[C@@H](N3C=NC4=C3N=C(N)NC4=O)[C@H](O)[C@@H]2O)[C@@H](O)[C@@H](O)C1=O.NC(=O)C1=CN([C@@H]2O[C@H](COP(=O)([O-])OP(=O)([O-])OC[C@H]3O[C@@H](N4C=NC5=C4N=CN=C5N)[C@H](O)[C@@H]3O)[C@@H](O)[C@H]2O)C=CC1.[H+]
Status: approved, chemically balanced.
Cross-references: MetaCyc GDP-6-DEOXY-D-TALOSE-4-DEHYDROGENASE-RXN; KEGG R03396

Enzymes curated in Swiss-Prot (1 proteins, 1 organisms):
- Aggregatibacter actinomycetemcomitans (Actinobacillus actinomycetemcomitans) (Haemophilus actinomycetemcomitans): tld, GDP-6-deoxy-D-talose 4-dehydrogenase (Q9JRN7; experimental; PMID:12444986)

Literature: PMID:14209931, PMID:4386238, PMID:4398966
